Pathway figure: RTKs and ERA36 in the development of tamoxifen resistance
Paper: Progress in the Understanding of the Mechanism of Tamoxifen Resistance in Breast Cancer. Jingwei Yao, et al. Front Pharmacol. 2020;11:592912. PMC7758911, F1
Automatic matches of the figure's words to Homo sapiens gene names (unchecked): CCL2, EGFR, TAM, PAK2, MTOR

Caption: The role of RTKs and ERα36 in the development of tamoxifen resistance. EGFR induces tamoxifen resistance by enhancing the glycolytic pathway. The increase in EGF signal transduction induces a decrease in P53 expression, which leads to the inhibition of cell proliferation. TAMs secrete CC-chemokine ligand 2 (CCL2), which activates the PI3K/AKT/mTOR pathway. NF-κB promotes the secretion of CCL2. ERα36 contributes to the upregulation of EGFR, which increases ERK phosphorylation. The decrease in IGF-1R expression leads to the inhibition of FoxO1 expression, which results in the development of tamoxifen resistance. IGF1R mediates the expression of PAK2 and leads to drug resistance.
